MNXR196653: reaction in the MetaNetX namespace

Reaction: (Z)-phenyl-N-(sulfonatooxy)methanimidothioate = benzyl isothiocyanate + sulfate
Mass and charge balanced.
Compounds:
- (Z)-phenyl-N-(sulfonatooxy)methanimidothioate (MNXM1370818; chebi:183061), C8H7NO4S2, charge -2, SMILES O=S(=O)([O-])O/N=C(\[S-])CC1=CC=CC=C1
- benzyl isothiocyanate (MNXM3923; chebi:17484), C8H7NS, charge 0, SMILES S=C=NCC1=CC=CC=C1
- sulfate (MNXM58; chebi:16189), O4S, charge -2, SMILES O=S(=O)([O-])[O-]

The same reaction in each source database:
- MetaCyc RXN-12027: phenyl-N-(sulfonatooxy)methanimidothioate => benzylisothiocyanate + sulfate
- Rhea 69300: (Z)-phenyl-N-(sulfonatooxy)methanimidothioate = benzyl isothiocyanate + sulfate
